abemaciclib
Homo sapiens, Comparative Toxicogenomics Database, MeSH C000590451

Abemaciclib results in decreased expression of mRNA:
- BARD1, CCNB2, EFNB3, FANCE, FGB, FGG, MYCN, PTTG1, RANBP1, TACC3, WNT3A, WNT4 (PMID 28620137)
- CCNA2, CCNE2, RB1 (PMID 26318986)

Abemaciclib results in increased expression of mRNA:
- APOE, CDKN1A, ENO2, GLS, IGFL2, SPARC, TPP1, VIM (PMID 28620137)
- CASP3, GSTA4, HMOX1, NFE2L2, TNF (PMID 37992977)

Abemaciclib results in decreased activity of protein:
- ABCB1, ABCG2 (PMID 27816545)
- CDK4 (PMID 24795392)
- CDK6 (PMID 24850847)

Abemaciclib affects the expression of mRNA:
- BAX, BCL2, CCND1, RB1 (PMID 34309953)

Abemaciclib results in increased expression of protein:
- CASP3 (PMID 34309953)
- MAPK8 (PMID 37992977)

Abemaciclib results in increased secretion of protein:
- CCL2, TNF (PMID 37992977)

Abemaciclib results in decreased secretion of protein:
- IL10 (PMID 37992977)

Abemaciclib results in decreased expression of protein:
- MKI67 (PMID 28620137)

Abemaciclib results in decreased phosphorylation of protein:
- RB1 (PMID 24919854)

Interactions in context:
- abemaciclib inhibits the reaction [ABCB1 protein results in increased export of Doxorubicin] (PMID 27816545)
- abemaciclib inhibits the reaction [ABCB1 protein results in increased export of Rhodamine 123] (PMID 27816545)
- abemaciclib inhibits the reaction [ABCG2 protein results in increased export of Doxorubicin] (PMID 27816545)
- abemaciclib inhibits the reaction [ABCG2 protein results in increased export of Rhodamine 123] (PMID 27816545)
- abemaciclib results in decreased phosphorylation of and results in decreased activity of AKT1 protein (PMID 26909611)
- abemaciclib results in decreased activity of [CDK4 protein binds to CCND1 protein] (PMID 24919854)
- abemaciclib results in decreased activity of [CDK6 protein binds to CCND1 protein] (PMID 24919854)
- abemaciclib inhibits the reaction [CDC37 protein binds to CDK4 protein] (PMID 29091774)
- abemaciclib inhibits the reaction [CDC37 protein binds to CDK6 protein] (PMID 29091774)
- abemaciclib results in increased lipidation of and results in increased localization of MAP1LC3B protein (PMID 37992977)
- abemaciclib results in decreased phosphorylation of and results in decreased activity of MAPK1 protein (PMID 26909611)
- abemaciclib results in decreased phosphorylation of and results in decreased activity of MAPK3 protein (PMID 26909611)
- RB1 protein affects the reaction [abemaciclib results in decreased expression of MKI67 protein] (PMID 28620137)
- abemaciclib results in decreased phosphorylation of and results in decreased expression of RB1 protein (PMID 26318986)
- RB1 protein affects the susceptibility to abemaciclib (PMID 28620137)

Effects on cell and tissue processes:
- [abemaciclib results in increased apoptotic process] which results in increased apoptotic chromosome condensation, in Breast, Cell Line, Tumor (PMID 34309953)
- [abemaciclib results in increased apoptotic process] which results in increased apoptotic chromosome condensation, in Breast, Cell Line (PMID 34309953)
- abemaciclib results in increased apoptotic process, in Breast, Cell Line, Tumor (PMID 34309953)
- abemaciclib results in increased apoptotic process, in Breast, Cell Line (PMID 34309953)
- [abemaciclib results in increased apoptotic process] which results in increased cellular response to DNA damage stimulus, in Breast, Cell Line, Tumor (PMID 34309953)
- abemaciclib results in increased autophagy, in Neuroglia, Cell Line, Tumor (PMID 39284504)
- abemaciclib results in decreased cell population proliferation, in Breast, Cell Line, Tumor (PMID 28620137)
- [abemaciclib results in decreased expression of MKI67 protein] which results in decreased cell population proliferation, in Breast, Cell Line, Tumor (PMID 28620137)
- RB1 protein affects the reaction [abemaciclib results in decreased cell population proliferation], in Breast, Cell Line, Tumor (PMID 28620137)
- RB1 protein affects the reaction [[abemaciclib results in decreased expression of MKI67 protein] which results in decreased cell population proliferation], in Breast, Cell Line, Tumor (PMID 28620137)
- abemaciclib results in decreased cell redox homeostasis, in Hep G2 Cells, THP-1 Cells (PMID 37992977)
- abemaciclib results in decreased cellular metabolic process, in Breast, Cell Line, Tumor (PMID 34309953)
- abemaciclib results in decreased cellular metabolic process, in Breast, Cell Line (PMID 34309953)
- [abemaciclib affects mitotic cell cycle process] which results in increased G0 to G1 transition, in Breast, Cell Line, Tumor (PMID 34309953)
- [abemaciclib affects mitotic cell cycle process] which results in increased G0 to G1 transition, in Breast, Cell Line (PMID 34309953)
- [abemaciclib affects mitotic cell cycle process] which results in decreased G2/M transition of mitotic cell cycle, in Breast, Cell Line, Tumor (PMID 34309953)
- [abemaciclib affects mitotic cell cycle process] which results in decreased G2/M transition of mitotic cell cycle, in Breast, Cell Line (PMID 34309953)
- abemaciclib results in decreased mitochondrial proton-transporting ATP synthase complex, in Hep G2 Cells, THP-1 Cells, Mitochondria (PMID 37992977)
- abemaciclib affects mitotic cell cycle process, in Breast, Cell Line, Tumor (PMID 34309953)
- abemaciclib affects mitotic cell cycle process, in Breast, Cell Line (PMID 34309953)
- [abemaciclib affects mitotic cell cycle process] which results in decreased mitotic S phase, in Breast, Cell Line, Tumor (PMID 34309953)
- [abemaciclib affects mitotic cell cycle process] which results in decreased mitotic S phase, in Breast, Cell Line (PMID 34309953)
- [abemaciclib results in increased negative regulation of mitotic cell cycle] which results in increased mitotic G1 phase, in MCF-7 Cells (PMID 28620137)
- [abemaciclib results in increased negative regulation of mitotic cell cycle] which results in increased mitotic G1 phase, in Breast, Cell Line, Tumor (PMID 28620137)
- RB1 protein affects the reaction [[abemaciclib results in increased negative regulation of mitotic cell cycle] which results in increased mitotic G1 phase], in MCF-7 Cells (PMID 28620137)
- RB1 protein affects the reaction [[abemaciclib results in increased negative regulation of mitotic cell cycle] which results in increased mitotic G1 phase], in Breast, Cell Line, Tumor (PMID 28620137)
- abemaciclib results in increased negative regulation of ATP biosynthetic process, in Hep G2 Cells, THP-1 Cells (PMID 37992977)
- abemaciclib results in increased negative regulation of cell population proliferation, in Cell Line, Tumor (PMID 24919854, 26909611)
- abemaciclib results in increased negative regulation of glutathione biosynthetic process, in Hep G2 Cells, THP-1 Cells (PMID 37992977)
- abemaciclib results in increased negative regulation of mitochondrial membrane potential, in Hep G2 Cells, THP-1 Cells, Mitochondria (PMID 37992977)
- abemaciclib results in increased negative regulation of mitotic cell cycle, in Cell Line, Tumor (PMID 24919854, 26909611)
- abemaciclib results in increased negative regulation of mitotic cell cycle, in Urinary Bladder, Cell Line, Tumor (PMID 26318986)
- abemaciclib results in increased negative regulation of mitotic cell cycle, in Colon, Cell Line, Tumor (PMID 24850847)
- abemaciclib results in increased negative regulation of mitotic cell cycle, in MCF-7 Cells (PMID 28620137)
- abemaciclib results in increased negative regulation of mitotic cell cycle, in Breast, Cell Line, Tumor (PMID 28620137)
- abemaciclib affects neutrophil homeostasis, in Breast, Cell Line, Tumor (PMID 28620137)
- abemaciclib results in increased positive regulation of apoptotic process, in Hep G2 Cells, THP-1 Cells (PMID 37992977)
- [abemaciclib co-treated with 9-(6-aminopyridin-3-yl)-1-(3-(trifluoromethyl)phenyl)benzo(h)(1,6)naphthyridin-2(1H)-one] results in increased positive regulation of cell death, in Cell Line, Tumor (PMID 26909611)
- [abemaciclib co-treated with Everolimus] results in increased positive regulation of cell death, in Cell Line, Tumor (PMID 26909611)
- abemaciclib results in increased positive regulation of cell death, in Hep G2 Cells, THP-1 Cells (PMID 37992977)
- abemaciclib results in increased positive regulation of reactive oxygen species biosynthetic process, in Hep G2 Cells, THP-1 Cells (PMID 37992977)
- abemaciclib results in increased positive regulation of reactive oxygen species biosynthetic process, in Hep G2 Cells, THP-1 Cells, Mitochondria (PMID 37992977)
- abemaciclib affects regulation of lysosomal membrane permeability, in Breast, Cell Line, Tumor (PMID 28620137)
- [abemaciclib results in increased vacuole organization] which affects regulation of lysosomal membrane permeability, in Breast, Cell Line, Tumor (PMID 28620137)
- Chloroquine inhibits the reaction [abemaciclib affects regulation of lysosomal membrane permeability], in Breast, Cell Line, Tumor (PMID 28620137)
- abemaciclib results in decreased vacuole organization, in Breast, Cell Line, Tumor, Vacuoles (PMID 34309953)
- abemaciclib results in increased vacuole organization, in Breast, Cell Line, Tumor (PMID 28620137)
